Curated chemical-gene interactions, Comparative Toxicogenomics Database
Organism: Oryctolagus cuniculus

Interactions in context:
- the compound affects the reaction [Nitric Oxide results in decreased activity of GAPDH protein] (PMID 10403526)

Compound: Sulfenic Acids (MeSH D013434)
